Relations of Homo sapiens MYOF in Comparative Toxicogenomics Database, through Pathway Commons
Gene-to-gene relations here were derived automatically, often by joining two papers through a shared chemical. They need not mean that one gene acts on the other.

MYOF has its expression controlled by AHR [PMID 20619336]; INS [PMID 28628672]; NOG [PMID 27188386]; TP73.
MYOF has its state changed by AQP7 [PMID 11972053, 32406909]; AQP9 [PMID 11972053, 19341753, 32406909]; AS3MT [PMID 28537708, 32406909]; CTSL [PMID 23968587, 32406909]; CYP2A6 [PMID 23825647]; GSTO1 [PMID 16930657, 32406909]; PNP [PMID 12928150, 19248796, 32406909]; SLCO1B1 [PMID 16479312, 32406909].
MYOF is affected by (-)-epigallocatechin 3-gallate [PMID 31195006]; 17beta-estradiol [PMID 19484750, 20660070, 20823114, 22574217, 32622090]; 17beta-hydroxy-5alpha-androstan-3-one [PMID 29581250]; 2,3,7,8-tetrachlorodibenzodioxine [PMID 19692669, 20106945, 20619336, 21632981, 32109520, 34747641]; 3,3',4,4',5-pentachlorobiphenyl [PMID 19692669]; 3-isobutyl-1-methyl-7H-xanthine [PMID 28628672]; 3-methylcholanthrene [PMID 20348232]; 4,4'-sulfonyldiphenol [PMID 28628672]; 5-fluorouracil [PMID 15352031]; 8-Br-cAMP [PMID 22079614]; Arsenic Trioxide [PMID 19128835]; Bisphenol B [PMID 34186270]; FR900359 [PMID 37730182]; N(alpha)-methyl-L-tryptophan [PMID 31054353]; Nicotine [PMID 23825647]; S-(1,2-dichlorovinyl)-L-cysteine [PMID 35811015]; Vitamin E [PMID 19244175]; afimoxifene [PMID 21233418]; aflatoxin B1 [PMID 20106945, 27153756, 30157460]; all-trans-retinoic acid [PMID 21934132, 33167477]; arsenite(3-) [PMID 32406909]; belinostat [PMID 26272509]; benzo[a]pyrene [PMID 20106945, 21632981, 21871943, 22316170, 30453624]; benzo[a]pyrene diol epoxide I [PMID 19150397]; beta-naphthoflavone [PMID 19737606].
MYOF is affected by bis(2-ethylhexyl) phthalate [PMID 31163220]; bisphenol A [PMID 28628672, 34186270, 37567409]; bisphenol F [PMID 28628672, 34186270]; bucladesine [PMID 20823114]; butan-1-ol [PMID 29432896]; butanal [PMID 26079696]; caffeine [PMID 31195006]; carbamazepine [PMID 25979313]; chloropicrin [PMID 26352163]; cobalt dichloride [PMID 19320972, 24386269]; copper(II) sulfate [PMID 19549813]; coumestrol [PMID 19167446]; cyclosporin A [PMID 20106945, 27989131]; cytarabine [PMID 21198554]; daidzein [PMID 27424125]; daidzein 7-O-beta-D-glucoside [PMID 27424125]; dexamethasone [PMID 28628672]; dorsomorphin [PMID 27188386]; doxorubicin [PMID 29803840]; entinostat [PMID 26272509, 27188386]; estrogen [PMID 21233418]; formaldehyde [PMID 20655997]; genistein [PMID 27424125]; genistein 7-O-beta-D-glucoside [PMID 27424125]; glycitein [PMID 27424125].
MYOF is affected by glycitin [PMID 27424125]; hydrogen peroxide [PMID 20044591]; indometacin [PMID 28628672]; ivermectin [PMID 32959892]; lipopolysaccharide [PMID 35811015]; medroxyprogesterone acetate [PMID 20823114]; mercury dibromide [PMID 26272509, 27188386]; methylmercury chloride [PMID 28001369]; nickel atom [PMID 23195993]; nickel sulfate [PMID 16780908]; ochratoxin A [PMID 26861962]; p-chloromercuribenzoic acid [PMID 26272509]; panobinostat [PMID 26272509, 27188386]; phenylmercury acetate [PMID 26272509, 27188386]; polychlorobiphenyl [PMID 21334430]; progesterone [PMID 18037150, 20660070, 23018184]; quercetin [PMID 21632981]; ribonucleotide; silicon dioxide [PMID 25895662]; sirolimus [PMID 21245298]; sunitinib [PMID 31533062]; trichostatin A [PMID 24935251, 26272509, 27188386]; tris(2-butoxyethyl) phosphate [PMID 29024780]; urethane [PMID 28818685]; valproic acid [PMID 23179753, 24383497, 26272509, 27188386, 28001369, 29154799 and 1 more].
MYOF is affected by vorinostat [PMID 26272509].
MYOF is in a complex with AHR; G3BP1.